Biosynthesis of aclacinomycin in Streptomyces galilaeus

Organism: Streptomyces galilaeus (NCBI taxon 33899)
Biosynthetic class: PKS
Locus: AB008466.1
Annotation: completeness unknown, quality questionable.

Compounds
aclacinomycin: C42H53NO15, 811.3415 Da; SMILES CC[C@]1(C[C@@H](C2=C([C@H]1C(=O)OC)C=C3C(=C2O)C(=O)C4=C(C3=O)C=CC=C4O)OC5CC(C(C(O5)C)OC6CC(C(C(O6)C)OC7CCC(=O)C(O7)C)O)N(C)C)O; bioactivity: antibacterial, antifungal, cytotoxic; database ids pubchem:308141

Genes, in cluster order
aclY (BAB72036.1; 291 aa, - strand): AclY. predicted role: biosynthetic, additional; domains NTP_transf_3
aclZ (BAB72037.1; 369 aa, + strand): AclZ. predicted role: biosynthetic, additional; domain order Aminotran_5
aclN (BAB72038.1; 450 aa, - strand): AclN
aclM (BAB72039.1; 297 aa, - strand): AclM. predicted role: biosynthetic, additional; domains RmlD_sub_bind
aclL (BAB72040.1; 201 aa, - strand): AclL. predicted role: biosynthetic, additional; domains dTDP_sugar_isom
aclK (BAB72041.1; 440 aa, - strand): AclK. predicted role: biosynthetic, additional; domains MGT
aknE1 (BAB72042.1; 450 aa, - strand): AknE1. predicted role: biosynthetic, additional; domain order Polyketide_cyc2 - Polyketide_cyc2
aknA (BAB72043.1; 261 aa, - strand): AknA. predicted role: biosynthetic, additional; domain order PKS_KR
aknX (BAB72044.1; 122 aa, + strand): AknX
aknB (BAB72045.1; 423 aa, + strand): AknB. predicted role: biosynthetic; domain order PKS_KS(Iterative-KS)
aknC (BAB72046.1; 407 aa, + strand): AknC. predicted role: biosynthetic; domain order PKS_KS(Iterative-KS)
aknD (BAB72047.1; 91 aa, + strand): AknD. predicted role: biosynthetic, additional; domain order ACP
aknE2 (BAB72048.1; 369 aa, + strand): AknE2. predicted role: biosynthetic; domains ksIII
aknF (BAB72049.1; 347 aa, + strand): AknF. predicted role: biosynthetic, additional; domain order PKS_AT
aknG (BAB72050.1; 286 aa, - strand): AknG. predicted role: biosynthetic, additional; domains PCMT
aknH (BAB72051.1; 144 aa, + strand): AknH. predicted role: biosynthetic, additional; domains PF07366
aclI (BAB72052.1; 280 aa, + strand): AclI. predicted role: regulatory
aclJ (BAB72053.1; 156 aa, + strand): AclJ
aclO (BAB72054.1; 489 aa, + strand): AclO. predicted role: biosynthetic, additional
aclP (BAB72055.1; 243 aa, - strand): AclP. predicted role: biosynthetic, additional
aclQ (BAB72056.1; 266 aa, - strand): AclQ. predicted role: other
aclR (BAB72057.1; 133 aa, + strand): AclR. predicted role: biosynthetic, additional; domains PF07366
aclS (BAB72058.1; 213 aa, + strand): AclS
acrV (BAB72059.1; 345 aa, + strand): AcrV. predicted role: transport
acrW (BAB72060.1; 284 aa, + strand): AcrW. predicted role: transport

References: PMID 12399480